Curated chemical-gene interactions, Comparative Toxicogenomics Database
Organism: Homo sapiens

Interactions in context:
- the compound inhibits the reaction [ABCC1 protein results in increased export of 2',7'-bis-(carboxypropyl)-5(6)-carboxyfluorescein] (PMID 16101123)

Compound: sulfolithocholic acid (MeSH C014202)
